Reaction: (S)-tetrahydrocolumbamine + a reduced flavin + O2 = (S)-canadine + an oxidized flavin + 2 H2O
Not balanced or not checked.

The same reaction in each source database:
- MetaCyc: (S)-tetrahydrocolumbamine + dioxygen + a reduced [NADPH-hemoprotein reductase] => (S)-canadine + 2 H2O + an oxidized [NADPH-hemoprotein reductase]

Names: (S)-canadine synthase
EC numbers: 1.14.19.68 ((S)-canadine synthase)
Source identifiers: MetaCyc 1.1.3.36-RXN
MetaNetX MNXR148709
